MNXR167794: reaction in the MetaNetX namespace

Reaction: H(+) (MNXM1) + ADP (MNXM40333) + 1,2-di-(5Z,8Z,11Z,14Z)-eicosatetraenoyl-sn-glycero-3-phosphate (MNXM67032) = ATP (MNXM3) + 1,2-di-(5Z,8Z,11Z,14Z)-eicosatetraenoyl-sn-glycerol (MNXM49914)
Mass and charge balanced.

The same reaction in each source database:
- Rhea 40351: 1,2-di-(5Z,8Z,11Z,14Z)-eicosatetraenoyl-sn-glycerol + ATP = 1,2-di-(5Z,8Z,11Z,14Z)-eicosatetraenoyl-sn-glycero-3-phosphate + ADP + H(+)
